Model of how FPR2 promotes harmful inflammation in a time scale manner
FPR2: A Novel Promising Target for the Treatment of Influenza. Marie-Christine Alessi, et al. Front Microbiol. 2017;8:1719. PMC5591951, F1

Model of how FPR2 promotes harmful inflammation in a time scale manner. At early stages post-infection, Annexin A1 incorporated into IAV, activates FPR2 leading to (i) an anti-inflammatory state, which impairs host immune response and provides the mean for IAV to replicate. In addition (ii), FPR2-signaling activates the ERK pathway, further increasing IAV replication. Altogether, IAV replication fosters PRR activation, leading to a dysregulated and excessive innate immune response. During the time course of infection, infected cells undergo apoptosis, leading to the release of mitochondrial formylated peptides. In addition, proteases are released in a large amount by leucocytes that are recruited to the site of infection. Those proteases cleave Annexin A1 incorporated into IAV. FPR2, which is then activated by formylated peptides and cleaved Annexin A1 turns pro-inflammatory. This further contributes at later stages post-infection to increased inflammation and IAV pathogenesis.

Possible Homo sapiens genes, matched automatically to the figure's text: ADRA1D, ERVK-8, ERVK-10, ERVK-9, ERVK-21, ERVK-18, ERVK-25, ERVK-24, ERVK-19, FPR2, EPHB2, MAPK1, MAPK3, NECTIN1, NR1I2, ATP6AP2
